Candidate Homo sapiens genes, from OCR of the figure and alias matching: PGK2, F10, CS

Caption: AOverview of the glycolytic pathway and the entry into the tricarboxylic acid (TCA) cycle. Drosophila gene symbols of enzymes are given. PDC stands for pyruvate dehydrogenase complex.B–B″Two Glyceraldehyde‐3-phosphate dehydrogenase 2 (Gapdh2) transcripts are annotated in the Drosophila genome. Grey boxes indicate 5′ and 3′ untranslated regions (UTR). Exons are indicated by beige boxes and introns by the black line (adapted from FlyBase). Red arrowheads mark the position of primers used to detect fully spliced cDNA; orange arrowheads mark the position of primers used to detect unspliced cDNA. (B′) Representative result of semi‐quantitative RT–PCR analysis of Gapdh2 transcripts upon knock‐down of ecd in the whole wing disc using C765‐GAL4 (C765>ecd RNAi, see for the expression pattern of C765‐GAL4). The expression of the translation initiation factor eIF‐4a serves as an internal normalization control. (B″) Levels of spliced (red) and unspliced (orange) Gapdh2 mRNAs upon knock‐down of ecd, shown as a fold change relative to control. Levels of Gapdh2 transcripts were normalized to the levels of eIF‐4a. Error bars indicate ± SD, n = 6. t‐test, **P ≤ 0.01, ***P ≤ 0.001. Loss of Ecd reduces the levels of spliced Gapdh2 mRNA but increases the levels of unspliced Gapdh2 mRNA.C–C″Two Pyruvate kinase (PyK) transcripts are annotated in the Drosophila genome (adapted from FlyBase). (C′) Representative result of semi‐quantitative RT–PCR analysis of PyK transcripts upon knock‐down of ecd. (C″). Levels of spliced (red) and unspliced (orange) PyK mRNAs upon knock‐down of ecd, shown as a fold change relative to control. Levels of PyK transcripts were normalized to the levels of eIF‐4a. Error bars indicate ± SD, n = 6 (red, spliced), n = 4 (orange, unspliced). t‐test, ns = not significant, ***P ≤ 0.001. Loss of Ecd increases unspliced PyK mRNA.D–D″Four Pyruvate dehydrogenase kinase (Pdk) transcripts are annotated in the Drosophila genome (adapted from FlyBase). (D′) Representative result of semi‐quantitative RT–PCR analysis for Pdk transcripts upon knock‐down of ecd. (D″). Levels of spliced (red) and unspliced (orange) Pdk mRNAs upon knock‐down of ecd, shown as a fold change relative to control. Levels of Pdk transcripts were normalized to the levels of eIF‐4a. Error bars indicate ± SD, n = 3. t‐test, *P ≤ 0.05. Loss of Ecd reduces Pdk mRNA levels, consistent with results from mammalian cell culture (Dey et al, ). Source data are available online for this figure.
Paper: Glycolysis regulates Hedgehog signalling via the plasma membrane potential. Stephanie Spannl, et al. EMBO J. 2020 Nov 2;39(21):e101767. PMC7604625, EV2
Pathway figure: Glycolysis regulates Hedgehog signalling via the plasma membrane potential
